Pathway: 1-deoxy-D-xylulose 5-phosphate biosynthesis
Organism: Clostridium botulinum (strain Eklund 17B / Type B)

Class: Metabolic intermediate biosynthesis

Sub-pathway: 1-deoxy-D-xylulose 5-phosphate from D-glyceraldehyde 3-phosphate and pyruvate
Step 1 of 1: 1-deoxy-D-xylulose-5-phosphate synthase, gene dxs (CLL_A2401), UniProt B2TRM5, EC 2.2.1.7
  D-glyceraldehyde 3-phosphate + pyruvate + H(+) = 1-deoxy-D-xylulose 5-phosphate + CO2 [RHEA:12605]
  Cofactors: Mg(2+), thiamine diphosphate
  Function: Catalyzes the acyloin condensation reaction between C atoms 2 and 3 of pyruvate and glyceraldehyde 3-phosphate to yield 1-deoxy-D-xylulose-5-phosphate (DXP).
  Evidence for the pathway: by sequence model
